EC 2.4.1.13: sucrose synthase (BRENDA) (part 7 of 11)

Source tissue:
- differential tissue expression patterns; Cucumis melo [Wen 2010]
- expression of Msus1 mRNA is not detectable in flowers; Arachnis hookeriana x Ascocenda Madame Kenny [Li 2004]
- faint expression in all tissues tested; Hordeum vulgare [Barrero-Sicilia 2011]
- nematode-induced syncytium in roots, isozymes expression analysis, overview; Arabidopsis thaliana [Cabello 2014]
- not detected in developing xylem tissue of elongating stem; Arabidopsis thaliana [Yao 2020]
- optimal growth at 20-30°C; Nitrosomonas europaea [Diricks 2015]
- optimal growth at 35-37°C; Denitrovibrio acetiphilus [Diricks 2015]
- optimal growth at 45°C; Acidithiobacillus caldus [Diricks 2015]
- optimal growth at 52-55°C; Melioribacter roseus [Diricks 2015]
- sucrose concentration modulates the ability of SUS1 to associate with F-actin in vitro; Zea mays [Duncan 2007]
- tissue specific expression enzyme levels, overview; Populus simonii x Populus nigra [Wei 2015]
- tissue-specific expression analysis; Oryza sativa [Hirose 2008]
- tissue-specific expression analysis, SUS2 is widely expressed in tissues; Oryza sativa [Hirose 2008]
- tissue-specific expression analysis, SUS3 is predominantly expressed in the caryopsis; Oryza sativa [Hirose 2008]
- tissue-specific expression analysis, SUS4 is predominantly expressed in the caryopsis; Oryza sativa [Hirose 2008]
- tissue-specific expression analysis, SUS5 is widely expreesed in tissues at low level and is suppressed in germinating shoots under submergence; Oryza sativa [Hirose 2008]
- tissue-specific expression analysis, SUS6 is widely expressed in tissues at low levels and is suppressed in germinating shoots under submergence; Oryza sativa [Hirose 2008]
- transcript abundance of SBSS2, relative to SBSS1, is greater in young vegetative and floral tissues, and reduced in mature vegetative tissues; Beta vulgaris [Haagenson 2006]
- aleurone layer (at 3 d and 10 d after flowering, SUS protein localized to the silique wall, seed coat, funiculus, and endosperm. By 13 d after flowering, SUS protein is detected in the embryo and aleurone layer, but is absent from the seed coat and funiculus); Arabidopsis thaliana [Fallahi 2008]
- bud (CaSUS1 expression is barely detectable in young flower buds and leaves. Transcripts of this isoform are observed in old flower buds and roots, and accumulates to a high level in stems); Coffea arabica [Geromel 2006]
- callus; Ipomoea nil, Populus tremuloides [Hisajima 1981, Graham 1978]
- cambium; Populus simonii x Populus nigra [Wei 2015]
- cell suspension culture; Zea mays [Echt 1985]
- companion cell; Cucumis sativus [Wang 2014]
- companion cell (isoform SuSy1 is expressed exclusively in phloem companion cells); Arabidopsis thaliana [Yao 2020]
- companion cell (isoform SuSy4 is expressed exclusively in phloem companion cells); Arabidopsis thaliana [Yao 2020]
- cotyledon; Vicia faba [Ross 1992, Weber 1996]
- cotyledon (developing, sucrose synthase reaches a maximum about 500 to 600 growing degree days after flowering, when cell numbers were no longer increasing, but the cotyledons are increasing rapidly in dry weight); Cicer arietinum [Turner 2009]
- culm (at least one form of SuSy present in young tissue is absent, or present below detection limits, in mature culm tissue); Saccharum sp. [Schäfer 2004b]
- embryo; Arabidopsis thaliana [Yao 2020]
- embryo (at 3 d and 10 d after flowering, SUS protein localized to the silique wall, seed coat, funiculus, and endosperm. By 13 d after flowering, SUS protein is detected in the embryo and aleurone layer, but is absent from the seed coat and funiculus); Arabidopsis thaliana [Fallahi 2008]
- endosperm; Zea mays, Hordeum vulgare, Gossypium hirsutum, Oryza sativa, Arabidopsis thaliana [Wöstemeyer 1981, Echt 1985, Doehlert 1987, Tsai 1974, Baroja-Fernandez 2003, Ruan 2008, Li 2013, Fan 2019, Yao 2020]
- endosperm (at 3 d and 10 d after flowering, SUS protein localized to the silique wall, seed coat, funiculus, and endosperm. By 13 d after flowering, SUS protein is detected in the embryo and aleurone layer, but is absent from the seed coat and funiculus); Arabidopsis thaliana [Fallahi 2008]
- endosperm (isoform SUS3); Oryza sativa [Fan 2019]
- endosperm (mRNA levels of CaSUS2 is undetectable in young endosperm, but increased towards the ripening of endosperm tissues); Coffea arabica [Geromel 2006]
- epicotyl; Vigna angularis [Fujii 2010]
- fiber (expressed at high levels during secondary cell wall synthesis in fiber); Gossypium hirsutum [Brill 2011]
- flower; Cucumis melo [Wen 2010]
- flower (CaSUS1 expression is barely detectable in young flower buds and leaves. Transcripts of this isoform are observed in old flower buds and roots, and accumulates to a high level in stems); Coffea arabica [Geromel 2006]
- flower (CaSUS2 expression is low in flower buds and in flowers whether young or mature); Coffea arabica [Geromel 2006]
- flower (female and male); Cucumis sativus [Wang 2014]
- flower (stalk); Dianthus caryophyllus, Gladiolus sp., Anigozanthos manglesii [Hawker 1976]
- fruit; Prunus persica, Musa acuminata, Cucumis sativus, Pyrus pyrifolia, Solanum lycopersicum, Fragaria x ananassa [Moriguchi 1988, Yang 1980, Gross 1982, Tanase 2000, Anguenot 2006, Hu 2009, Zhao 2017]
- fruit (CaSUS1 mRNAs accumulats mainly during the early development of perisperm and endosperm, as well as during pericarp growing phases); Coffea arabica [Geromel 2006]
- fruit (CaSUS2 transcript levels is maximal at later stages of pericarp (205234 day after flowering) and endosperm (234 day after flowering) development. Weak CaSUS2 expression is observed in the early stages (60 and 89 day after flowering) of perisperm development, as well as at 176 day after flowering); Coffea arabica [Geromel 2006]
- fruit (SuSy activity increases dramatically during fruit maturation, while activity is low at the young fruit developmental stage, still lower at the endocarp hardening stage); Prunus persica [Wang 2009]
- fruit (highest expression in fruits 44 days after blooming); Actinidia deliciosa [Chen 2017]
- fruit (in green fruit, isoform Sus4 is expressed at nearly 200fold lower levels than isoform Sus3. Elevated level of expression in ripening fruit for isoform Sus3); Solanum lycopersicum [Goren 2011]
- fruit (in green fruit, isoform Sus4 is expressed at nearly 200fold lower levels than sioform Sus3); Solanum lycopersicum [Goren 2011]
- fruit (very low enzyme activity in young and unripe muskmelons, but rapid accumulation of sucrose during ripening); Cucumis melo [Wen 2010]
- fruit (very low level); Cucumis sativus [Wang 2014]
- germ; Triticum aestivum [Larsen 1986]
- guard cell; Solanum tuberosum [Daloso 2016]
- hypocotyl (isozyme SUS6); Arabidopsis thaliana [Cabello 2014]
- internode; Saccharum officinarum, Oryza sativa [Schafer 2005, Hirose 2008]
- internode (SUS1); Oryza sativa [Hirose 2008]
- internode (SUS1 is predominant in the internode cortex tissue); Zea mays [Duncan 2006]
- internode (enzymic activity is higher in immature internodes than in mature internodes in all cultivars, sucrose synthase transcript expression shows a similar pattern. Sucrose synthase activity is negatively correlated with sucrose and positively correlated with hexose sugars); Saccharum officinarum [Verma 2011]
- internode (level can differ significantly in different parts of the internodes and with maturity. Both vascular and storage parenchyma tissue contain SuSy in young and mature internodes); Saccharum sp. [Schäfer 2004b]
- kernel (SUS1 is the predominant isoform of SUS associated with microsomes isolated from the base of the maize leaf elongation zone and from kernels at 20 and 30 days after pollination. SUS2 exists predominantly as a hetero-oligomer with SUS1 in kernels); Zea mays [Duncan 2006]
- kernel (SUS2 is particularly abundant in kernels at various pollination stages); Zea mays [Duncan 2006]
- kernel (SUSSH1 is predominant in developing kernels); Zea mays [Duncan 2006]
- leaf; Triticum aestivum, Saccharum officinarum, Beta vulgaris, Zea mays, Cucumis melo, Oryza sativa, Populus alba x Populus grandidentata, Arabidopsis thaliana, Solanum tuberosum, Actinidia deliciosa, Oryza sativa Japonica Group [Larsen 1986, Patil 1972, Pavlinova 2002, Etxeberria 2003, Hardin 2004, Hardin 2006, Duncan 2007, Wen 2010, Hirose 2008, Coleman 2009, Almagro 2012, Santaniello 2014, Daloso 2016, Chen 2017, Huang 2025]
- leaf (2 genotypes ICPL 84023 and ICP 301 tolerant to waterlogging stress, and 2 genotypes ICP 7035 and Pusa 207 susceptible to waterlogging stress. Pattern of variation in reducing sugar content in the 4 genotypes is parallel to sucrose synthase activity. ICPL 84023 and ICP 301 also show fewer declines in total and non-reducing sugars and greater increase in reducing sugar and SuSy activity than ICP 7035 and Pusa 207); Cajanus cajan [Kumutha 2008]
- leaf (SUS1 is the predominant isoform of SUS associated with microsomes isolated from the base of the maize leaf elongation zone and from kernels at 20 and 30 days after pollination); Zea mays [Duncan 2006]
- leaf (developing); Oryza sativa [Hirose 2008]
- leaf (developing, SUS1); Oryza sativa [Hirose 2008]
- leaf (elongation zone, isoenzyme SUS-SH1); Zea mays [Duncan 2006]
- leaf (elongation zone, isoenzyme SUS2. SUS2 exists predominantly as a hetero-oligomer with SUS1 in kernels); Zea mays [Duncan 2006]
- leaf (high CaSUS2 gene expression is observed in light-exposed leaves (positioned at the terminal ending of the branch). CaSUS2 mRNA levels is moderate in shaded leaves (collected inside the plant)); Coffea arabica [Geromel 2006]
- leaf (high expression of Msus1 mRNA in expanding leaves, not detectable in expanding leaves); Arachnis hookeriana x Ascocenda Madame Kenny [Li 2004]
- leaf (isozyme expresssion patterns during development differ from each other); Arabidopsis thaliana [Nguyen 2016]
- leaf (light and metabolic signals control the selective degradation of sucrose synthase in maize leaves during deetiolation. SUS degradation is important to supply residues for the synthesis of other proteins required for autotrophic metabolism); Zea mays [Qiu 2007]
- leaf (low expression enzyme level in young leaves, moderate levels in old leaves); Populus simonii x Populus nigra [Wei 2015]
- leaf (low level of expression); Beta vulgaris [Haagenson 2006]
- leaf (mature); Cucumis sativus [Hu 2009]
- leaf sheath; Oryza sativa [Fan 2019]
- meristem; Vicia faba [Polit 2012]
- nodule (Bradyrhizobium japonicum strains); Glycine max [Thummler 1987]
- nodule (nodulaid inoculum: Rhizobium japonicum CB 1809); Glycine max [Morell 1985]
- panicle; Oryza sativa [Fan 2019]
- panicle (high expression); Oryza sativa [Fan 2019]
- pericarp; Coffea arabica [Geromel 2006]
- pericarp (mRNA levels of CaSUS2 is barely detectable in young pericarp, but increased towards the ripening of pericarp tissues); Coffea arabica [Geromel 2006]
- perisperm (mRNA levels of CaSUS2 is barely detectable in young pericarp); Coffea arabica [Geromel 2006]
- petal; Prunus dulcis, Dianthus caryophyllus, Gladiolus sp., Anigozanthos manglesii, Swainsona formosa, Daucus carota [Hawker 1976, Sebkova 1995]
- phloem; Cucumis sativus, Populus simonii x Populus nigra, Arabidopsis thaliana [Hu 2009, Wang 2014, Wei 2015, Yao 2020]
- phloem (SuSy is specifically localized in the creous walled sieve element of the phloem); Prunus persica [Wang 2009]
- phloem (activity of sucrose synthase and the content of starch in the xylem and phloem of the two birch varieties, 40-year-old trees, and 8-year-old trees of Betula carelica, overview); Betula pendula [Galibina 2015]
- phloem (isozyme SUS1); Arabidopsis thaliana [Santaniello 2014]
- phloem (isozyme SUS4); Arabidopsis thaliana [Santaniello 2014]
- plant funiculus (at 3 d and 10 d after flowering, SUS protein localized to the silique wall, seed coat, funiculus, and endosperm. By 13 d after flowering, SUS protein is detected in the embryo and aleurone layer, but is absent from the seed coat and funiculus); Arabidopsis thaliana [Fallahi 2008]
- plumule; Oryza sativa [Fan 2019]
- plumule (high expression); Oryza sativa [Fan 2019]
- pod (wall); Cicer arietinum [Kumar 2009, Kaur 2009]
- pollen tube; Nicotiana tabacum [Cai 2011]
- pollen tube (sucrose synthase has a role in the construction of the extracellular matrix and thus in the morphogenesis of pollen tubes. Distribution of Sus is affected by brefeldin A and depended on the nutrition status of the pollen tube, because an absence of metabolic sugars in the growth medium caused Sus to distribute differently during tube elongation); Nicotiana tabacum [Persia 2008]
- primary root; Vicia faba [Polit 2012]
- radicle; Oryza sativa [Fan 2019]
- radicle (high expression); Oryza sativa [Fan 2019]
- root; Beta vulgaris, Ipomoea batatas, Daucus carota, Arabidopsis thaliana, Pisum sativum, Cucumis melo, Solanum lycopersicum, Medicago truncatula, Oryza sativa, Populus simonii x Populus nigra [Avigad 1966, Murata 1971, Sebkova 1995, Klotz 2003, Siddique 2009, Yarnes 2009, Wen 2010, Shi 2008, Baier 2010, Hirose 2008, Bruskova 2009, Nikitin 2010, Wei 2015, Fan 2019]
- root (CaSUS1 expression is barely detectable in young flower buds and leaves. Transcripts of this isoform are observed in old flower buds and roots, and accumulates to a high level in stems); Coffea arabica [Geromel 2006]
- root (SUS1); Oryza sativa [Hirose 2008]
- root (SUS1 is predominant in etiolated shoots); Zea mays [Duncan 2006]
- root (activities of sucrose synthase is not significantly higher in wounded roots than in unwounded controls at any time during 13 days of postwounding storage); Beta vulgaris [Klotz 2006]
- root (an 80% to 90% reduction of MtSucS1 proteins in roots and root nodules specifically limit plant growth and organ development under nodulation-dependent conditions, leading to marked changes in expression of genes involved in the nodule C and N metabolism and consequently to a reduced performance of amino acid biosynthesis); Medicago truncatula [Baier 2007]
- root (enzyme is localized to root cap); Vicia faba [Polit 2012]
- root (enzyme localization in the cells of phloem region in vascular tissues); Cucumis sativus [Wang 2014]
- root (high CaSUS2 gene expression is observed in roots); Coffea arabica [Geromel 2006]
- root (high expression); Oryza sativa [Fan 2019]
- root (high level of expression); Beta vulgaris [Haagenson 2006]
- root (increased activity is in the tip region and in the stele of root axes. Increased in situ activity correlates with cell wall thickening by cellulose deposition under hypoxia); Triticum aestivum [Albrecht 2003]
- root (isoform sus4 is expressed at nearly 200fold lower levels than sioform Sus3); Solanum lycopersicum [Goren 2011]
- root (isozye SUS5); Arabidopsis thaliana [Cabello 2014]
- root (it is supposed that the sucrose synthase activity in sugar-beet roots is controlled by sucrose synthesized in leaves rather than by phytohormones); Beta vulgaris [Sakalo 2004]
- root (tap root); Daucus carota [Sturm 1999]
- root cap (preferentially localized in the endopolyploid outer cells); Zea mays [Kladnik 2004]
- root nodule (an 80% to 90% reduction of MtSucS1 proteins in roots and root nodules specifically limit plant growth and organ development under nodulation-dependent conditions, leading to marked changes in expression of genes involved in the nodule C and N metabolism and consequently to a reduced performance of amino acid biosynthesis); Medicago truncatula [Baier 2007]
- root nodule (sucrose synthase is one of the central enzymes in sucrose cleavage in root nodules); Medicago truncatula [Wienkoop 2008]
- root nodule (sucrose synthase is one of the central enzymes in sucrose cleavage in root nodules. SuSy2 is the second most abundant isoform present in Medicago truncatula root nodules); Medicago truncatula [Wienkoop 2008]
- root nodule (transcriptional and post-translational regulation of sucrose synthase in pea nodules by the cellular redox state); Pisum sativum [Marino 2008]
- root SBSS1 transcript levels are elevated in wounded, anoxic and cold-treated roots. SBSS1 protein levels exhibit little change in stressed roots, even after 7 d. SBSS1 expression in response to wounding, anoxia and cold may be regulated by post-transcriptional mechanisms; Beta vulgaris [Klotz 2008]
- root SBSS2 transcript levels are elevated in wounded, anoxic and cold-treated roots. SBSS2 protein levels exhibit little change in stressed roots, even after 7 d. SBSS2 expression in response to wounding, anoxia and cold may be regulated by post-transcriptional mechanisms; Beta vulgaris [Klotz 2008]
- root tip (high expression of Msus1 mRNA); Arachnis hookeriana x Ascocenda Madame Kenny [Li 2004]
- seed; Oryza sativa, Zea mays, Vicia faba, Cicer arietinum, Arabidopsis thaliana, Ricinus communis, Triticum aestivum [Elling 1993, Murata 1972, Su 1978, Elling 1995, Yen 1994, Sturm 1999, Kumar 2009, Kaur 2009, Tang 2009, Angeles-Nunez 2010, Li 2013, Fedosejevs 2018, Fan 2019, Verma 2018, Berahim 2019]
- seed (at 3 d and 10 d after flowering, SUS protein localized to the silique wall, seed coat, funiculus, and endosperm. By 13 day after flowering, SUS protein is detected in the embryo and aleurone layer, but is absent from the seed coat and funiculus. Co-localization of SUS protein and starch grains in the seed coat at 3 and 10 day after flowering indicates that SUS may be involved in temporary starch deposition during the early stages of seed development); Arabidopsis thaliana [Fallahi 2008]
- seed (developing endosperm); Zea mays [Sturm 1999]
- seed (endosperm); Hordeum vulgare [Baroja-Fernandez 2003]
- seed (high expression); Oryza sativa [Fan 2019]

References:
[Avigad 1966] Avigad, G.; Milner, Y. UDP-Glucose:fructose transglucosylase from suger beet roots (1966), Methods Enzymol., 8, 341-345.
[Moriguchi 1988] Moriguchi, T.; Yamaki, S. Purification and characterization of sucrose synthase from peach (Prunus persica) fruit (1988), Plant Cell Physiol., 29, 1361-1366.
[Larsen 1986] Larsen, A.E.; Salerno, G.L.; Pontis, G. Sucrose synthase from wheat leaves. Comparison with the wheat germ enzyme (1986), Physiol. Plant., 67, 37-42.
[Hisajima 1981] Hisajima, S.; Ito, T. Purification and properties of sucrose synthetase from morning glory callus cells (1981), Biol. Plant., 23, 356-364.
[Yang 1980] Yang, C.L.; Su, J.C. Quarternary structure of sucrose synthetase from banana fruits (1980), J. Chin. Biochem. Soc., 9, 100-101.
[Patil 1972] Patil, B.A.; Joshi, G.V. Effect of magnesium(2+) and manganese(2+) ions on sucrose synthetase in sugarcane leaves (1972), Proc. Indian Natl. Sci. Acad. Part B, 38, 50-54.
[Elling 1993] Elling, L.; Kula, M.R. Purification of sucrose synthase from rice and its protein-chemical characterization (1993), J. Biotechnol., 29, 277-286.
[Wöstemeyer 1981] Wöstemeyer, J.; Behrens, U.; Merckelbach, A.; Muller, M.; Starlinger, P. Translation of Zea mays endosperm sucrose-synthase mRNA in vitro (1981), Eur. J. Biochem., 114, 39-44.
[Murata 1972] Murata, T. Sucrose synthetase of rice grains and potato tubers (1972), Agric. Biol. Chem., 36, 1815-1818.
[Murata 1971] Murata, T. Sucrose synthetase of sweet potato roots (1971), Agric. Biol. Chem., 35, 1441-1448.
[Su 1978] Su, J.C.; Preiss, J. Purification and properties of sucrose synthase from maize (1978), Plant Physiol., 61, 389-393.
[Morell 1985] Morell, M.; Copeland, L. Sucrose synthase of soybean nodules (1985), Plant Physiol., 78, 149-154.
[Echt 1985] Echt, C.S.; Chourey, P.S. A comparison of two sucrose synthetase isozymes from normal and shrunken-1 maize (1985), Plant Physiol., 79, 530-536.
[Graham 1978] Graham, L.L.; Johnson, M.A. Sucrose synthetase from triploid quaking aspen callus (1978), Phytochemistry, 17, 1231-1233.
[Gross 1982] Gross, K.C.; Pharr, D.M. Cucumber fruit sucrose synthetase isozymes (1982), Phytochemistry, 21, 1241-1244.
[Thummler 1987] Thummler, F.; Verma, D.P.S. Nodulin-100 of soybean is the subunit of sucrose synthase regulated by the availability of free heme in nodules (1987), J. Biol. Chem., 262, 14730-14736.
[Ross 1992] Ross, H.A.; Davies, H.V. Purification and characterization of sucrose synthase from the cotyledons of Vicia faba L. (1992), Plant Physiol., 100, 1008-1013.
[Doehlert 1987] Doehlert, D.C. Substrate inhibition of maize endosperm sucrose synthase by fructose and its interaction with glucose inhibition (1987), Plant Sci., 52, 153-157.
[Tsai 1974] Tsai, C.Y. Sucrose-UDP glucosyltransferase of Zea mays endosperm (1974), Phytochemistry, 13, 885-891.
[Hawker 1976] Hawker, J.S.; Walker, R.R.; Ruffner, H.P. Invertase and sucrose synthase in flowers (1976), Phytochemistry, 15, 1441-1443.
[Elling 1995] Elling, L.; Kula, M.R. Characterization of sucrose synthase from rice grains for the enzymic synthesis of UDP and TDP glucose (1995), Enzyme Microb. Technol., 17, 929-934.
[Tanase 2000] Tanase, K.; Yamaki, S. Purification and characterization of two sucrose synthase isoforms from Japanese pear fruit (2000), Plant Cell Physiol., 41, 408-414.
[Pavlinova 2002] Pavlinova, O.A.; Balakhontsev, E.N.; Prasolova, M.F.; Turkina, M.V. Sucrose-phosphate synthase, sucrose synthase, and invertase in sugar beet leaves (2002), Russ. J. Plant Physiol., 49, 68-73.
[Weber 1996] Weber, H.; Buchner, P.; Borisjuk, L.; Wobus, U. Sucrose metabolism during cotyledon development of Vicia faba l. is controlled by the concerted action of both sucrose-phosphate synthase and sucrose synthase: Expression patterns, metabolic regulation and implications for seed development (1996), Plant J., 9, 841-850.
[Sebkova 1995] Sebkova, V.; Unger, C.; Hardegger, M.; Sturm, A. Biochemical, physiological, and molecular characterization of sucrose synthase from Daucus carota (1995), Plant Physiol., 108, 75-83.
[Yen 1994] Yen, S.F.; Su, J.C.; Sung, H.Y. Purification and characterization of rice sucrose synthase isozymes (1994), Biochem. Mol. Biol. Int., 34, 613-620.
[Kladnik 2004] Kladnik, A.; Vilhar, B.; Chourey, P.S.; Dermastia, M. Sucrose synthase isozyme SUS1 in the maize root cap is preferentially localized in the endopolyploid outer cells (2004), Can. J. Bot., 82, 96-103.
[Etxeberria 2003] Etxeberria, E.; Gonzalez, P. Evidence for a tonoplast-associated form of sucrose synthase and its potential involvement in sucrose mobilization from the vacuole (2003), J. Exp. Bot., 54, 1407-1414.
[Li 2004] Li, C.R.; Zhang, X.B.; Huang, C.H.; Hew, C.S. Cloning, characterization and tissue specific expression of a sucrose synthase gene from tropical epiphytic CAM orchid Mokara Yellow (2004), J. Plant Physiol., 161, 87-94.
[Schafer 2005] Schafer, W.E.; Rohwer, J.M.; Botha, F.C. Partial purification and characterisation of sucrose synthase in sugarcane (2005), J. Plant Physiol., 162, 11-20.
[Schäfer 2004b] Schäfer, W.E.; Rohwer, J.M.; Botha, F.C. Protein-level expression and localization of sucrose synthase in the sugarcane culm (2004), Physiol. Plant., 121, 187-195.
[Baroja-Fernandez 2003] Baroja-Fernandez, E.; Munoz, F.J.; Saikusa, T.; Rodriguez-Lopez, M.; Akazawa, T.; Pozueta-Romero, J. Sucrose synthase catalyzes the de novo production of ADPglucose linked to starch biosynthesis in heterotrophic tissues of plants (2003), Plant Cell Physiol., 44, 500-509.
[Klotz 2003] Klotz, K.L.; Finger, F.L.; Shelver, W.L. Characterization of two sucrose synthase isoforms in sugar beet root (2003), Plant Physiol. Biochem., 41, 107-115.
[Hardin 2004] Hardin, S.C.; Huber, S.C. Proteasome activity and the post-translational control of sucrose synthase stability in maize leaves (2004), Plant Physiol. Biochem., 42, 197-208.
[Albrecht 2003] Albrecht, G.; Mustroph, A. Localization of sucrose synthase in wheat roots: increased in situ activity of sucrose synthase correlates with cell wall thickening by cellulose deposition under hypoxia (2003), Planta, 217, 252-260.
[Sakalo 2004] Sakalo, V.D.; Kurchii, V.M. Hormonal control of sucrose phosphate synthase and sucrose synthase in sugar beet (2004), Russ. J. Plant Physiol., 51, 183-188.
[Geromel 2006] Geromel, C.; Ferreira, L.P.; Guerreiro, S.M.; Cavalari, A.A.; Pot, D.; Pereira, L.F.; Leroy, T.; Vieira, L.G.; Mazzafera, P.; Marraccini, P. Biochemical and genomic analysis of sucrose metabolism during coffee (Coffea arabica) fruit development (2006), J. Exp. Bot., 57, 3243-3258.
[Haagenson 2006] Haagenson, D.M.; Klotz, K.L.; McGrath, J.M. Sugarbeet sucrose synthase genes differ in organ-specific and developmental expression (2006), J. Plant Physiol., 163, 102-106.
[Duncan 2006] Duncan, K.A.; Hardin, S.C.; Huber, S.C. The three maize sucrose synthase isoforms differ in distribution, localization, and phosphorylation (2006), Plant Cell Physiol., 47, 959-971.
[Hardin 2006] Hardin, S.C.; Duncan, K.A.; Huber, S.C. Determination of structural requirements and probable regulatory effectors for membrane association of maize sucrose synthase 1 (2006), Plant Physiol., 141, 1106-1119.
[Anguenot 2006] Anguenot, R.; Nguyen-Quoc, B.; Yelle, S.; Michaud, D. Protein phosphorylation and membrane association of sucrose synthase in developing tomato fruit (2006), Plant Physiol. Biochem., 44, 294-300.
[Klotz 2006] Klotz, K.L.; Finger, F.L.; Anderson, M.D. Wounding increases glycolytic but not soluble sucrolytic activities in stored sugarbeet root (2006), Postharvest Biol. Technol., 41, 48-55.
[Sturm 1999] Sturm, A.; Tang, G.Q. The sucrose-cleaving enzymes of plants are crucial for development, growth and carbon partitioning (1999), Trends Plant Sci., 4, 401-407.
[Fallahi 2008] Fallahi, H.; Scofield, G.N.; Badger, M.R.; Chow, W.S.; Furbank, R.T.; Ruan, Y.L. Localization of sucrose synthase in developing seed and siliques of Arabidopsis thaliana reveals diverse roles for SUS during development (2008), J. Exp. Bot., 59, 3283-3295.
[Wienkoop 2008] Wienkoop, S.; Larrainzar, E.; Glinski, M.; Gonzalez, E.M.; Arrese-Igor, C.; Weckwerth, W. Absolute quantification of Medicago truncatula sucrose synthase isoforms and N-metabolism enzymes in symbiotic root nodules and the detection of novel nodule phosphoproteins by mass spectrometry (2008), J. Exp. Bot., 59, 3307-3315.
[Klotz 2008] Klotz, K.L.; Haagenson, D.M. Wounding, anoxia and cold induce sugarbeet sucrose synthase transcriptional changes that are unrelated to protein expression and activity (2008), J. Plant Physiol., 165, 423-434.
[Marino 2008] Marino, D.; Hohnjec, N.; Kuester, H.; Moran, J.F.; Gonzalez, E.M.; Arrese-Igor, C. Evidence for transcriptional and post-translational regulation of sucrose synthase in pea nodules by the cellular redox state (2008), Mol. Plant Microbe Interact., 21, 622-630.
[Duncan 2007] Duncan, K.A.; Huber, S.C. Sucrose synthase oligomerization and F-actin association are regulated by sucrose concentration and phosphorylation (2007), Plant Cell Physiol., 48, 1612-1623.
[Qiu 2007] Qiu, Q.S.; Hardin, S.C.; Mace, J.; Brutnell, T.P.; Huber, S.C. Light and metabolic signals control the selective degradation of sucrose synthase in maize leaves during deetiolation (2007), Plant Physiol., 144, 468-478.
[Baier 2007] Baier, M.C.; Barsch, A.; Kuester, H.; Hohnjec, N. Antisense repression of the Medicago truncatula nodule-enhanced sucrose synthase leads to a handicapped nitrogen fixation mirrored by specific alterations in the symbiotic transcriptome and metabolome (2007), Plant Physiol., 145, 1600-1618.
[Persia 2008] Persia, D.; Cai, G.; Del Casino, C.; Faleri, C.; Willemse, M.T.; Cresti, M. Sucrose synthase is associated with the cell wall of tobacco pollen tubes (2008), Plant Physiol., 147, 1603-1618.
[Siddique 2009] Siddique, S.; Endres, S.; Atkins, J.M.; Szakasits, D.; Wieczorek, K.; Hofmann, J.; Blaukopf, C.; Urwin, P.E.; Tenhaken, R.; Grundler, F.M.; Kreil, D.P.; Bohlmann, H. Myo-inositol oxygenase genes are involved in the development of syncytia induced by Heterodera schachtii in Arabidopsis roots (2009), New Phytol., 184, 457-472.
[Kumar 2009] Kumar, A.; Turner, N. Growth and sucrose synthase activity of developing chickpea (Cicer arietinum L.) seeds under field conditions (2009), Aust. J. Crop Sci., 3, 20-27.
[Turner 2009] Turner, N.; Furbank, R.; Berger, J.; Gremigni, P.; Abbo, S.; Leport, L. Seed size is associated with sucrose synthase activity in developing cotyledons of chickpea (2009), Crop Sci., 49, 621-627.
[Ruan 2008] Ruan, Y.; Llewellyn, D.; Liu, Q.; Xu, S.; Wu, L.; Wang, L.; Furbank, R. Expression of sucrose synthase in the developing endosperm is essential for early seed development in cotton (2008), Funct. Plant Biol., 35, 382-393.
[Kaur 2009] Kaur, S.; Gupta, A.; Kaur, N.; Sandhu, J.; Gupta, S. Antioxidative enzymes and sucrose synthase contribute to cold stress tolerance in chickpea (2009), J. Agron. Crop Sci., 195, 393-397.
[Tang 2009] Tang, T.; Xie, H.; Wang, Y.; Lue, B.; Liang, J. The effect of sucrose and abscisic acid interaction on sucrose synthase and its relationship to grain filling of rice (Oryza sativa L.) (2009), J. Exp. Bot., 60, 2641-2652.
[Yarnes 2009] Yarnes, S.; Sengupta-Gopalan, C. Sucrose synthase levels do not limit or regulate carbon transfer in the arbuscular mycorrhizal symbiosis (2009), J. Plant Interact., 4, 113-117.
[Wen 2010] Wen, X.; Zhang, W.; Feng, Y.; Yu, X. Cloning and characterization of a sucrose synthase-encoding gene from muskmelon (2010), Mol. Biol. Rep., 37, 695-702.
[Fujii 2010] Fujii, S.; Hayashi, T.; Mizuno, K. Sucrose synthase is an integral component of the cellulose synthesis machinery (2010), Plant Cell Physiol., 51, 294-301.
[Shi 2008] Shi, K.; Fu, L.J.; Dong, D.K.; Zhou, Y.H.; Yu, J.Q. Decreased energy synthesis is partially compensated by a switch to sucrose synthase pathway of sucrose degradation in restricted root of tomato plants (2008), Plant Physiol. Biochem., 46, 1040-1044.
[Baier 2010] Baier, M.C.; Keck, M.; Goedde, V.; Niehaus, K.; Kuester, H.; Hohnjec, N. Knockdown of the symbiotic sucrose synthase MtSucS1 affects arbuscule maturation and maintenance in mycorrhizal roots of Medicago truncatula (2010), Plant Physiol., 152, 1000-1014.
[Hirose 2008] Hirose, T.; Scofield, G.; Terao, T. An expression analysis profile for the entire sucrose synthase gene family in rice (2008), Plant Sci., 174, 534-543.
[Kumutha 2008] Kumutha, D.; Sairam, R.; Ezhilmathi, K.; Chinnusamy, V.; Meena, R. Effect of waterlogging on carbohydrate metabolism in pigeon pea (Cajanus cajan L.): Upregulation of sucrose synthase and alcohol dehydrogenase (2008), Plant Sci., 175, 706-716.
[Coleman 2009] Coleman, H.D.; Yan, J.; Mansfield, S.D. Sucrose synthase affects carbon partitioning to increase cellulose production and altered cell wall ultrastructure (2009), Proc. Natl. Acad. Sci. USA, 106, 13118-13123.
[Wang 2009] Wang, X.; Huang, W.; Zhan, J. Effects of low light on phloem ultrastructure and subcellular localization of sucrose synthase in Prunus persica L. var. nectarina Ait. fruit (2009), Russ. J. Plant Physiol., 56, 462-469.
[Bruskova 2009] Bruskova, R.; Nikitin, A.; Satskaya, M.; Izmailov, S. Effect of nitrate on pea sucrose synthase (2009), Russ. J. Plant Physiol., 56, 74-79.
[Nikitin 2010] Nikitin, A.; Bruskova, R.; Andreeva, T.; Izmailov, S. Effect of ammonia on sucrose synthase in pea roots (2010), Russ. J. Plant Physiol., 57, 69-73.
[Hu 2009] Hu, L.; Meng, F.; Wang, S.; Sui, X.; Li, W.; Wei, Y.; Sun, J.; Zhang, Z. Changes in carbohydrate levels and their metabolic enzymes in leaves, phloem sap and mesocarp during cucumber (Cucumis sativus L.) fruit development (2009), Sci. Hortic., 121, 131-137.
[Polit 2012] Polit, J.T.; Ciereszko, I. Sucrose synthase activity and carbohydrates content in relation to phosphorylation status of Vicia faba root meristems during reactivation from sugar depletion (2012), J. Plant Physiol., 169, 1597-1606.
[Verma 2011] Verma, A.K.; Upadhyay, S.K.; Verma, P.C.; Solomon, S.; Singh, S.B. Functional analysis of sucrose phosphate synthase (SPS) and sucrose synthase (SS) in sugarcane (Saccharum) cultivars (2011), Plant Biol., 13, 325-332.
[Cai 2011] Cai, G.; Faleri, C.; Del Casino, C.; Emons, A.M.; Cresti, M. Distribution of callose synthase, cellulose synthase, and sucrose synthase in tobacco pollen tube is controlled in dissimilar ways by actin filaments and microtubules (2011), Plant Physiol., 155, 1169-1190.
[Brill 2011] Brill, E.; van Thournout, M.; White, R.G.; Llewellyn, D.; Campbell, P.M.; Engelen, S.; Ruan, Y.L.; Arioli, T.; Furbank, R.T. A novel isoform of sucrose synthase is targeted to the cell wall during secondary cell wall synthesis in cotton fiber (2011), Plant Physiol., 157, 40-54.
[Almagro 2012] Almagro, G.; Baroja-Fernandez, E.; Munoz, F.J.; Bahaji, A.; Etxeberria, E.; Li, J.; Montero, M.; Hidalgo, M.; Sesma, M.T.; Pozueta-Romero, J. No evidence for the occurrence of substrate inhibition of Arabidopsis thaliana sucrose synthase-1 (AtSUS1) by fructose and UDP-glucose (2012), Plant Signal. Behav., 7, 799-802.
[Angeles-Nunez 2010] Angeles-Nunez, J.G.; Tiessen, A. Arabidopsis sucrose synthase 2 and 3 modulate metabolic homeostasis and direct carbon towards starch synthesis in developing seeds (2010), Planta, 232, 701-718.
[Goren 2011] Goren, S.; Huber, S.C.; Granot, D. Comparison of a novel tomato sucrose synthase, SlSUS4, with previously described SlSUS isoforms reveals distinct sequence features and differential expression patterns in association with stem maturation (2011), Planta, 233, 1011-1023.
[Barrero-Sicilia 2011] Barrero-Sicilia, C.; Hernando-Amado, S.; Gonzalez-Melendi, P.; Carbonero, P. Structure, expression profile and subcellular localisation of four different sucrose synthase genes from barley (2011), Planta, 234, 391-403.
[Diricks 2015] Diricks, M.; De Bruyn, F.; Van Daele, P.; Walmagh, M.; Desmet, T. Identification of sucrose synthase in nonphotosynthetic bacteria and characterization of the recombinant enzymes (2015), Appl. Microbiol. Biotechnol., 99, 8465-8474.
[Nguyen 2016] Nguyen, Q.; Luan, S.; Wi, S.; Bae, H.; Lee, D.; Bae, H. Pronounced phenotypic changes in transgenic tobacco plants overexpressing sucrose synthase may reveal a novel sugar signaling pathway (2016), Front. Plant Sci., 6, 1216.
[Cabello 2014] Cabello, S.; Lorenz, C.; Crespo, S.; Cabrera, J.; Ludwig, R.; Escobar, C.; Hofmann, J. Altered sucrose synthase and invertase expression affects the local and systemic sugar metabolism of nematode-infected Arabidopsis thaliana plants (2014), J. Exp. Bot., 65, 201-212.
[Santaniello 2014] Santaniello, A.; Loreti, E.; Gonzali, S.; Novi, G.; Perata, P. A reassessment of the role of sucrose synthase in the hypoxic sucrose-ethanol transition in Arabidopsis (2014), Plant Cell Environ., 37, 2294-2302.
[Wang 2014] Wang, H.; Sui, X.; Guo, J.; Wang, Z.; Cheng, J.; Ma, S.; Li, X.; Zhang, Z. Antisense suppression of cucumber (Cucumis sativus L.) sucrose synthase 3 (CsSUS3) reduces hypoxic stress tolerance (2014), Plant Cell Environ., 37, 795-810.
[Li 2013] Li, J.; Baroja-Fernandez, E.; Bahaji, A.; Munoz, F.J.; Ovecka, M.; Montero, M.; Sesma, M.T.; Alonso-Casajus, N.; Almagro, G.; Sanchez-Lopez, A.M.; Hidalgo, M.; Zamarbide, M.; Pozueta-Romero, J. Enhancing sucrose synthase activity results in increased levels of starch and ADP-glucose in maize (Zea mays L.) seed endosperms (2013), Plant Cell Physiol., 54, 282-294.
[Wei 2015] Wei, Z.; Qu, Z.; Zhang, L.; Zhao, S.; Bi, Z.; Ji, X.; Wang, X.; Wei, H. Overexpression of poplar xylem sucrose synthase in tobacco leads to a thickened cell wall and increased height (2015), PLoS ONE, 10, e0120669.
[Galibina 2015] Galibina, N.; Novitskaya, L.; Krasavina, M.; Moshchenskaya, Y. Activity of sucrose synthase in trunk tissues of Karelian birch during cambial growth (2015), Russ. J. Plant Physiol., 62, 381-389.
[Fedosejevs 2018] Fedosejevs, E.T.; Feil, R.; Lunn, J.E.; Plaxton, W.C. The signal metabolite trehalose-6-phosphate inhibits the sucrolytic activity of sucrose synthase from developing castor beans (2018), FEBS Lett., 592, 2525-2532 .
[Fan 2019] Fan, C.; Wang, G.; Wang, Y.; Zhang, R.; Wang, Y.; Feng, S.; Luo, K.; Peng, L. Sucrose synthase enhances hull size and grain weight by regulating cell division and starch accumulation in transgenic rice (2019), Int. J. Mol. Sci., 20, 4971 .
[Verma 2018] Verma, E.; Sharma, B.; Singal, H.; Munjal, R. Purification of sucrose synthase from thermotolerant wheat grains and its characterization (2018), J. Environ. Biol., 39, 459-466 .
[Yao 2020] Yao, D.; Gonzales-Vigil, E.; Mansfield, S.D. Arabidopsis sucrose synthase localization indicates a primary role in sucrose translocation in phloem (2020), J. Exp. Bot., 71, 1858-1869 .
[Berahim 2019] Berahim, Z.; Dorairaj, D.; Saud, H.; Ismail, M. Regulation of sucrose synthase and its association with grain filling in spermine-treated rice plant under water deficit (2019), J. Plant Interact., 14, 464-473 .
[Daloso 2016] Daloso, D.; Williams, T.; Antunes, W.; Pinheiro, D.; Mueller, C.; Loureiro, M.; Fernie, A. Guard cell-specific upregulation of sucrose synthase 3 reveals that the role of sucrose in stomatal function is primarily energetic (2016), New Phytol., 209, 1470-1483 .
[Zhao 2017] Zhao, C.; Hua, L.; Liu, X.; Li, Y.; Shen, Y.; Guo, J. Sucrose synthase FaSS1 plays an important role in the regulation of strawberry fruit ripening (2017), Plant Growth Regul., 81, 175-181 .
[Chen 2017] Chen, C.; Yuan, Y.; Zhang, C.; Li, H.; Ma, F.; Li, M. Sucrose phloem unloading follows an apoplastic pathway with high sucrose synthase in Actinidia fruit (2017), Plant Sci., 255, 40-50 .
[Huang 2025] Huang, J.; Xie, B.; Xian, F.; Liu, K.; Yan, Q.; He, Y.; Zhu, L.; Liu, W.; Jiang, Y.; Chen, Y.; Peng, L.; Zhou, Y.; Hu, J. Gibberellin signalling mediates nucleocytoplasmic trafficking of Sucrose Synthase 1 to regulate the drought tolerance in rice (2025), Plant Biotechnol. J., 23, 1909-1926.